Reduced coenzyme F420 (cpd00792) in ModelSEED biochemistry

formula C29H34N5O18P, charge -4, mass 771.0; SMILES C[C@H](OP(=O)([O-])OC[C@@H](O)[C@@H](O)[C@@H](O)CN1c2cc(O)ccc2Cc2c1[nH]c(=O)[nH]c2=O)C(=O)N[C@@H](CCC(=O)N[C@@H](CCC(=O)[O-])C(=O)[O-])C(=O)[O-]; InChIKey IXPYGZIWHPPILV-NALJQGANSA-J

Synonyms: reduced coenzyme F420-2; reduced coenzyme gamma-F420-2; reduced factor 420-2; reduced factor F420; reduced factor F420-2

KEGG C01080; MetaCyc RED-COENZYME-F420

Formed in:
- H+ + Coenzyme F420 + 5,10-Methylenetetrahydromethanopterin <=> Reduced coenzyme F420 + 5,10-Methenyltetrahydromethanopterin (rxn03079, EC 1.12.98.2, 1.5.98.1)
- D-glucose-6-phosphate + Coenzyme F420 <=> Reduced coenzyme F420 + 6-phospho-D-glucono-1-5-lactone (rxn16392, EC 1.1.98.2)
- Coenzyme F420 + alpha-D-Glucose 6-phosphate <=> Reduced coenzyme F420 + 6-phospho-D-glucono-1-5-lactone (rxn16393, EC 1.1.98.2)
- Coenzyme F420 + beta-D-Glucose 6-phosphate <=> Reduced coenzyme F420 + 6-phospho-D-glucono-1-5-lactone (rxn16394, EC 1.1.98.2)
- Coenzyme F420 + p-Hydroquinone <=> Reduced coenzyme F420 + C15602 (rxn40330, EC 1.1.98.4)
- Coenzyme F420 + Secondary alcohol <=> Reduced coenzyme F420 + Ketone (rxn40332, EC 1.1.98.5)
Consumed in:
- Reduced coenzyme F420 + 5,10-Methylenetetrahydromethanopterin <=> Coenzyme F420 + 5-Methyl-H4MPT (rxn03085, EC 1.5.98.2, 1.5.99.11)
- Reduced coenzyme F420 => Coenzyme F420 + H2 (rxn06299, EC 1.12.98.1)
- NADP + Reduced coenzyme F420 <=> NADPH + H+ + Coenzyme F420 (rxn16596, EC 1.5.1.40)
- Reduced coenzyme F420 => H2 + coenzyme F420-2 (rxn19324, EC 1.12.98.1)
- NADP + Reduced coenzyme F420 <=> NADPH + H+ + coenzyme F420-2 (rxn22913, EC 1.5.1.40)
- O2 + 2 Reduced coenzyme F420 => 2 H2O + 2 Coenzyme F420 (rxn40354, EC 1.5.3.22)
- Reduced coenzyme F420 + 2 Oxidizedferredoxin <=> 2 H+ + Coenzyme F420 + 2 Reducedferredoxin (rxn40355, EC 1.5.7.2)